An enzyme

Reaction:
Hydrolysis of (1->2)-alpha-D-glucosidic linkages at the branch points of dextrans and related polysaccharides, producing free D-glucose

Name of this enzyme: branched-dextran exo-1,2-alpha-glucosidase
EC 3.2.1.115
Class: Hydrolases > Glycosylases > Glycosidases, i.e. enzymes that hydrolyse O- and S-glycosyl compounds
Systematic name: (1->2)-alpha-D-glucosyl-branched-dextran 2-glucohydrolase
Also called: dextran 1,2-alpha-glucosidase; dextran alpha-1,2-debranching enzyme; 1,2-alpha-D-glucosyl-branched-dextran 2-glucohydrolase

Comment:
Has a much lower activity with kojibiose and kojitriose.

History:
EC 3.2.1.115 created 1989, modified 2023

References:
Kobayashi M et al. Pronounced hydrolysis of highly branched dextrans with a new type of dextranase. Biochem Biophys Res Commun 80:306-12 (1978) PMID:623663
Mitsuishi Y et al. Dextran alpha-1,2-debranching enzyme from Flavobacterium sp. M-73: its production and purification. Agric Biol Chem 43:2283-2290 (1979)
Mitsuishi Y et al. Dextran alpha-(1 yields 2)-debranching enzyme from Flavobacterium Sp. M-73. Properties and mode of action. Carbohydr Res 83:303-13 (1980) PMID:7407800
Miyazaki T et al. Identification and Characterization of Dextran alpha-1,2-Debranching Enzyme from Microbacterium dextranolyticum. J Appl Glycosci (1999) 70:15-24 (2023) PMID:37033117
